Protein: Camkk2 (calcium/calmodulin-dependent protein kinase kinase 2)
Organism: Rattus norvegicus
Source: PhosphoSitePlus regulatory sites
Protein type: Autophagy; EC 2.7.11.17; KINASE; Kinase, protein; Protein kinase, Other; Protein kinase, Ser/Thr (non-receptor)
UniProt: O88831

Modified sites with a known effect (2):
- T144 phosphorylation: PRMPRRPtVESHHVS | function: activity, induced; enzymatic activity, inhibited; enzymatic activity, induced | process: signaling pathway regulation | note: autonomous activity of CAMKK2 reversible to the phosphorylation by PKA | PMID 28974582; 30660766; 32085894
- T482 phosphorylation: KHIPSLAtVILVKTM | function: enzymatic activity, induced | PMID 21859090
